Genome-wide association studies identified multiple genetic loci for body size at four growth stages in Chinese Holstein cattle
Genome-wide association studies identified multiple genetic loci for body size at four growth stages in Chinese Holstein cattle. Xu Zhang, et al. PLoS One. 2017;12(4):e0175971. PMC5398616, F3

The network was constructed based on 16 candidate genes identified in current study by using Ingenuity Pathway Analysis (IPA) software. The IPA score was set at 34 for relating to cell cycle, connective tissue development and function, developmental disorder. The 16 candidate genes from current study were marked into grey, while the 18 white nodes are relevant transcription factors identified by IPA algorithm. Solid and dashed lines indicated direct interaction and indirect interaction, respectively. Genes are presented as nodes and their relationship are presented as edges. The functions of genes are illustrated by the shape of the node. The types of the relationship are illustrated by the ending shapes of the edges.

Text mining of the figure suggests these Homo sapiens genes: TRRAP, ZBTB33, YWHAG, ARPP21
Text mining of the figure suggests these Mus musculus genes: Trrap, Zbtb33, Ywhag, ras, Arpp21
